7-carboxyadenylyl-7-carbaguanine + NH4(+) = 7-amido-7-carbaguanine + AMP + 2 H(+)
Rhea reaction RHEA:85179 (part 2 of 3)

Left side:
- 7-carboxyadenylyl-7-carbaguanine [7-carboxyadenylyl-7-carbaguanine(1−)]: CHEBI:234255; formula C17H17N9O9P, charge -1; SMILES Nc1nc2[nH]cc(C(=O)OP(=O)([O-])OC[C@H]3O[C@@H](n4cnc5c(N)ncnc54)[C@H](O)[C@@H]3O)c2c(=O)[nH]1
- NH4(+) [ammonium]: CHEBI:28938; formula H4N, charge 1; SMILES [NH4+]
Right side:
- 7-amido-7-carbaguanine [ADG]: CHEBI:190446; formula C7H7N5O2, charge 0; SMILES NC(=O)c1c[nH]c2nc(N)[nH]c(=O)c12
- AMP [adenosine 5'-monophosphate(2−)]: CHEBI:456215; formula C10H12N5O7P, charge -2; SMILES Nc1ncnc2c1ncn2[C@@H]1O[C@H](COP(=O)([O-])[O-])[C@@H](O)[C@H]1O
- 2 x H(+) [hydron]: CHEBI:15378; formula H, charge 1; SMILES [H+]
Reaction SMILES (left to right): NC1=NC=NC2=C1/N=C\N2[C@@H]1O[C@H](COP(=O)([O-])OC(=O)C2=CNC3=C2C(=O)N/C(N)=N\3)[C@@H](O)[C@H]1O.[H][N+]([H])([H])[H]>>NC(=O)C1=CNC2=C1C(=O)NC(N)=N2.NC1=NC=NC2=C1N=CN2[C@@H]1O[C@H](COP(=O)([O-])[O-])[C@@H](O)[C@H]1O.[H+].[H+]
Status: approved, chemically balanced.
Cross-references: MetaCyc RXN-25372
Comment: RHEA:85179 part of RHEA:27982

- Escherichia coli O1:K1 / APEC: queC, 7-cyano-7-deazaguanine synthase (A1A8B3; physiological direction left-to-right; by sequence model)
- Escherichia coli O45:K1 (strain S88 / ExPEC): queC, 7-cyano-7-deazaguanine synthase (B7MDA3; physiological direction left-to-right; by sequence model)
- Escherichia coli O6:H1 (strain CFT073 / ATCC 700928 / UPEC): queC, 7-cyano-7-deazaguanine synthase (Q8FKA4; physiological direction left-to-right; by sequence model)
- Escherichia coli O6:K15:H31 (strain 536 / UPEC): queC, 7-cyano-7-deazaguanine synthase (Q0TKJ7; physiological direction left-to-right; by sequence model)
- Escherichia coli O7:K1 (strain IAI39 / ExPEC): queC, 7-cyano-7-deazaguanine synthase (B7NJ50; physiological direction left-to-right; by sequence model)
- Escherichia coli O8 (strain IAI1): queC, 7-cyano-7-deazaguanine synthase (B7M3T7; physiological direction left-to-right; by sequence model)
- Escherichia coli O81 (strain ED1a): queC, 7-cyano-7-deazaguanine synthase (B7MQG0; physiological direction left-to-right; by sequence model)
- Escherichia coli O9:H4 (strain HS): queC, 7-cyano-7-deazaguanine synthase (A7ZXA2; physiological direction left-to-right; by sequence model)
- Escherichia fergusonii (strain ATCC 35469 / DSM 13698 / CCUG 18766 / IAM 14443 / JCM 21226 / LMG 7866 / NBRC 102419 / NCTC 12128 / CDC 0568-73): queC, 7-cyano-7-deazaguanine synthase (B7LMD5; physiological direction left-to-right; by sequence model)
- Exiguobacterium artemiae (strain DSM 17290 / CCUG 55495 / CIP 109462 / JCM 13490 / 255-15) (Exiguobacterium sibiricum): queC, 7-cyano-7-deazaguanine synthase (B1YFM6; physiological direction left-to-right; by sequence model)
- Exiguobacterium sp. (strain ATCC BAA-1283 / AT1b): queC, 7-cyano-7-deazaguanine synthase (C4L0V4; physiological direction left-to-right; by sequence model)
- Frankia casuarinae (strain DSM 45818 / CECT 9043 / HFP020203 / CcI3): queC, 7-cyano-7-deazaguanine synthase (Q2J7K8; physiological direction left-to-right; by sequence model)
- Geobacillus kaustophilus (strain HTA426): queC, 7-cyano-7-deazaguanine synthase (Q5L1C0; physiological direction left-to-right; by sequence model)
- Geobacillus sp. (strain WCH70): queC, 7-cyano-7-deazaguanine synthase (C5D7Y2; physiological direction left-to-right; by sequence model)
- Geobacillus thermodenitrificans (strain NG80-2): queC, 7-cyano-7-deazaguanine synthase (A4ILN7; physiological direction left-to-right; by sequence model)
- Geobacter metallireducens (strain ATCC 53774 / DSM 7210 / GS-15): queC, 7-cyano-7-deazaguanine synthase (Q39R35; physiological direction left-to-right; by sequence model)
- Geobacter sp. (strain M21): queC, 7-cyano-7-deazaguanine synthase (C6E7E7; physiological direction left-to-right; by sequence model)
- Geobacter sulfurreducens (strain ATCC 51573 / DSM 12127 / PCA): queC, 7-cyano-7-deazaguanine synthase (Q74FW9; physiological direction left-to-right; by sequence model)
- Geotalea daltonii (strain DSM 22248 / JCM 15807 / FRC-32) (Geobacter daltonii): queC, 7-cyano-7-deazaguanine synthase (B9M0M7; physiological direction left-to-right; by sequence model)
- Geotalea uraniireducens (strain Rf4) (Geobacter uraniireducens): queC, 7-cyano-7-deazaguanine synthase (A5G8S2; physiological direction left-to-right; by sequence model)
- Gillisella ampelina (strain ATCC BAA-846 / DSM 112012 / S4) (Agrobacterium vitis): queC, 7-cyano-7-deazaguanine synthase (B9JS46; physiological direction left-to-right; by sequence model)
- Glaesserella parasuis serovar 5 (strain SH0165) (Haemophilus parasuis): queC, 7-cyano-7-deazaguanine synthase (B8F6L5; physiological direction left-to-right; by sequence model)
- Gloeobacter violaceus (strain ATCC 29082 / PCC 7421): queC, 7-cyano-7-deazaguanine synthase (Q7NCE2; physiological direction left-to-right; by sequence model)
- Gloeothece citriformis (strain PCC 7424) (Cyanothece sp. (strain PCC 7424)): queC, 7-cyano-7-deazaguanine synthase (B7K7J4; physiological direction left-to-right; by sequence model)
- Gluconacetobacter diazotrophicus (strain ATCC 49037 / DSM 5601 / CCUG 37298 / CIP 103539 / LMG 7603 / PAl5): queC, 7-cyano-7-deazaguanine synthase (A9HRF6; physiological direction left-to-right; by sequence model)
- Gluconobacter oxydans (strain 621H) (Gluconobacter suboxydans): queC, 7-cyano-7-deazaguanine synthase (Q5FQR2; physiological direction left-to-right; by sequence model)
- Granulibacter bethesdensis (strain ATCC BAA-1260 / CGDNIH1): queC, 7-cyano-7-deazaguanine synthase (Q0BQ87; physiological direction left-to-right; by sequence model)
- Haemophilus ducreyi (strain 35000HP / ATCC 700724): queC, 7-cyano-7-deazaguanine synthase (Q7VNH6; physiological direction left-to-right; by sequence model)
- Haemophilus influenzae (strain 86-028NP): queC, 7-cyano-7-deazaguanine synthase (Q4QLA8; physiological direction left-to-right; by sequence model)
- Haemophilus influenzae (strain ATCC 51907 / DSM 11121 / KW20 / Rd): queC, 7-cyano-7-deazaguanine synthase (P44124; physiological direction left-to-right; by sequence model)
- Haemophilus influenzae (strain PittEE): queC, 7-cyano-7-deazaguanine synthase (A5UCR9; physiological direction left-to-right; by sequence model)
- Hahella chejuensis (strain KCTC 2396): queC, 7-cyano-7-deazaguanine synthase (Q2S7U9; physiological direction left-to-right; by sequence model)
- Halalkalibacterium halodurans (strain ATCC BAA-125 / DSM 18197 / FERM 7344 / JCM 9153 / C-125) (Bacillus halodurans): queC, 7-cyano-7-deazaguanine synthase (Q9KAP3; physiological direction left-to-right; by sequence model)
- Haloarcula marismortui (strain ATCC 43049 / DSM 3752 / JCM 8966 / VKM B-1809) (Halobacterium marismortui): queC, 7-cyano-7-deazaguanine synthase (Q5V0E6; physiological direction left-to-right; by sequence model)
- Halobacterium salinarum (strain ATCC 29341 / DSM 671 / R1): queC, 7-cyano-7-deazaguanine synthase (B0R9W5; physiological direction left-to-right; by sequence model)
- Halobacterium salinarum (strain ATCC 700922 / JCM 11081 / NRC-1) (Halobacterium halobium): queC, 7-cyano-7-deazaguanine synthase (Q9HHN8; physiological direction left-to-right; by sequence model)
- Halorhodospira halophila (strain DSM 244 / SL1) (Ectothiorhodospira halophila (strain DSM 244 / SL1)): queC, 7-cyano-7-deazaguanine synthase (A1WY18; physiological direction left-to-right; by sequence model)
- Helicobacter acinonychis (strain Sheeba): queC, 7-cyano-7-deazaguanine synthase (Q17XR6; physiological direction left-to-right; by sequence model)
- Helicobacter pylori (strain ATCC 700392 / 26695) (Campylobacter pylori): queC, 7-cyano-7-deazaguanine synthase (O25356; physiological direction left-to-right; by sequence model)
- Helicobacter pylori (strain DSM 105292 / G27): queC, 7-cyano-7-deazaguanine synthase (B5Z711; physiological direction left-to-right; by sequence model)
- Helicobacter pylori (strain HPAG1): queC, 7-cyano-7-deazaguanine synthase (Q1CTN3; physiological direction left-to-right; by sequence model)
- Helicobacter pylori (strain J99 / ATCC 700824) (Campylobacter pylori J99): queC, 7-cyano-7-deazaguanine synthase (Q9ZLJ7; physiological direction left-to-right; by sequence model)
- Helicobacter pylori (strain P12): queC, 7-cyano-7-deazaguanine synthase (B6JLM6; physiological direction left-to-right; by sequence model)
- Helicobacter pylori (strain Shi470): queC, 7-cyano-7-deazaguanine synthase (B2UTI7; physiological direction left-to-right; by sequence model)
- Herminiimonas arsenicoxydans: queC, 7-cyano-7-deazaguanine synthase (A4G964; physiological direction left-to-right; by sequence model)
- Hydrogenovibrio crunogenus (strain DSM 25203 / XCL-2) (Thiomicrospira crunogena): queC, 7-cyano-7-deazaguanine synthase (Q31H76; physiological direction left-to-right; by sequence model)
- Hyphomonas neptunium (strain ATCC 15444): queC, 7-cyano-7-deazaguanine synthase (Q0C4T2; physiological direction left-to-right; by sequence model)
- Idiomarina loihiensis (strain ATCC BAA-735 / DSM 15497 / L2-TR): queC, 7-cyano-7-deazaguanine synthase (Q5QUZ6; physiological direction left-to-right; by sequence model)
- Janthinobacterium sp. (strain Marseille) (Minibacterium massiliensis): queC, 7-cyano-7-deazaguanine synthase (A6T2X9; physiological direction left-to-right; by sequence model)
- Kineococcus radiotolerans (strain ATCC BAA-149 / DSM 14245 / SRS30216): queC, 7-cyano-7-deazaguanine synthase (A6WGA4; physiological direction left-to-right; by sequence model)
- Klebsiella pneumoniae subsp. pneumoniae (strain ATCC 700721 / MGH 78578): queC, 7-cyano-7-deazaguanine synthase (A6T5I7; physiological direction left-to-right; by sequence model)
- Klebsiella variicola (strain 342) (Klebsiella pneumoniae): queC, 7-cyano-7-deazaguanine synthase (B5Y0T5; physiological direction left-to-right; by sequence model)
- Koribacter versatilis (strain Ellin345): queC, 7-cyano-7-deazaguanine synthase (Q1IHK6; physiological direction left-to-right; by sequence model)
- Laribacter hongkongensis (strain HLHK9): queC, 7-cyano-7-deazaguanine synthase (C1D6L0; physiological direction left-to-right; by sequence model)
- Lawsonia intracellularis (strain PHE/MN1-00): queC, 7-cyano-7-deazaguanine synthase (Q1MQ73; physiological direction left-to-right; by sequence model)
- Legionella pneumophila (strain Corby): queC, 7-cyano-7-deazaguanine synthase (A5II59; physiological direction left-to-right; by sequence model)
- Legionella pneumophila (strain Lens): queC, 7-cyano-7-deazaguanine synthase (Q5WSS7; physiological direction left-to-right; by sequence model)
- Legionella pneumophila (strain Paris): queC, 7-cyano-7-deazaguanine synthase (Q5X101; physiological direction left-to-right; by sequence model)
- Legionella pneumophila subsp. pneumophila (strain Philadelphia 1 / ATCC 33152 / DSM 7513): queC, 7-cyano-7-deazaguanine synthase (Q5ZRJ5; physiological direction left-to-right; by sequence model)
- Leptospira biflexa serovar Patoc (strain Patoc 1 / ATCC 23582 / Paris): queC, 7-cyano-7-deazaguanine synthase (B0SK77; physiological direction left-to-right; by sequence model)
- Leptospira biflexa serovar Patoc (strain Patoc 1 / Ames): queC, 7-cyano-7-deazaguanine synthase (B0S9S9; physiological direction left-to-right; by sequence model)
- Leptospira borgpetersenii serovar Hardjo-bovis (strain JB197): queC, 7-cyano-7-deazaguanine synthase (Q04PP1; physiological direction left-to-right; by sequence model)
- Leptospira borgpetersenii serovar Hardjo-bovis (strain L550): queC, 7-cyano-7-deazaguanine synthase (Q055M9; physiological direction left-to-right; by sequence model)
- Leptospira interrogans serogroup Icterohaemorrhagiae serovar Lai (strain 56601): queC, 7-cyano-7-deazaguanine synthase (Q8F964; physiological direction left-to-right; by sequence model)
- Leptospira interrogans serogroup Icterohaemorrhagiae serovar copenhageni (strain Fiocruz L1-130): queC, 7-cyano-7-deazaguanine synthase (Q72VK9; physiological direction left-to-right; by sequence model)
- Leptothrix cholodnii (strain ATCC 51168 / LMG 8142 / SP-6) (Leptothrix discophora (strain SP-6)): queC, 7-cyano-7-deazaguanine synthase (B1Y8J4; physiological direction left-to-right; by sequence model)
- Lysinibacillus sphaericus (strain C3-41): queC, 7-cyano-7-deazaguanine synthase (B1HPF6; physiological direction left-to-right; by sequence model)
- Magnetococcus marinus (strain ATCC BAA-1437 / JCM 17883 / MC-1): queC, 7-cyano-7-deazaguanine synthase (A0L4R8; physiological direction left-to-right; by sequence model)
- Mannheimia succiniciproducens (strain KCTC 0769BP / MBEL55E): queC, 7-cyano-7-deazaguanine synthase (Q65RE8; physiological direction left-to-right; by sequence model)
- Maricaulis maris (strain MCS10) (Caulobacter maris): queC, 7-cyano-7-deazaguanine synthase (Q0ARS7; physiological direction left-to-right; by sequence model)
- Marinobacter nauticus (strain ATCC 700491 / DSM 11845 / VT8) (Marinobacter aquaeolei): queC, 7-cyano-7-deazaguanine synthase (A1TWU4; physiological direction left-to-right; by sequence model)
- Marinomonas sp. (strain MWYL1): queC, 7-cyano-7-deazaguanine synthase (A6VX48; physiological direction left-to-right; by sequence model)
- Mesorhizobium japonicum (strain LMG 29417 / CECT 9101 / MAFF 303099) (Mesorhizobium loti (strain MAFF 303099)): queC2, 7-cyano-7-deazaguanine synthase 2 (Q98AM3; physiological direction left-to-right; by sequence model); queC1, 7-cyano-7-deazaguanine synthase 1 (Q98AZ0; physiological direction left-to-right; by sequence model)
- Methanobrevibacter smithii (strain ATCC 35061 / DSM 861 / OCM 144 / PS): queC, 7-cyano-7-deazaguanine synthase (A5ULR3; physiological direction left-to-right; by sequence model)
- Methanocaldococcus jannaschii (strain ATCC 43067 / DSM 2661 / JAL-1 / JCM 10045 / NBRC 100440) (Methanococcus jannaschii): queC, 7-cyano-7-deazaguanine synthase (Q58742; physiological direction left-to-right; by sequence model)
- Methanococcoides burtonii (strain DSM 6242 / NBRC 107633 / OCM 468 / ACE-M): queC, 7-cyano-7-deazaguanine synthase (Q12WI3; physiological direction left-to-right; by sequence model)
- Methanococcus aeolicus (strain ATCC BAA-1280 / DSM 17508 / OCM 812 / Nankai-3): queC, 7-cyano-7-deazaguanine synthase (A6UV33; physiological direction left-to-right; by sequence model)
- Methanococcus maripaludis (strain C5 / ATCC BAA-1333): queC, 7-cyano-7-deazaguanine synthase (A4FZY3; physiological direction left-to-right; by sequence model)
- Methanococcus maripaludis (strain C6 / ATCC BAA-1332): queC, 7-cyano-7-deazaguanine synthase (A9A873; physiological direction left-to-right; by sequence model)
- Methanococcus maripaludis (strain C7 / ATCC BAA-1331): queC, 7-cyano-7-deazaguanine synthase (A6VIL3; physiological direction left-to-right; by sequence model)
- Methanococcus maripaludis (strain DSM 14266 / JCM 13030 / NBRC 101832 / S2 / LL): queC, 7-cyano-7-deazaguanine synthase (Q6M0P3; physiological direction left-to-right; by sequence model)
- Methanococcus vannielii (strain ATCC 35089 / DSM 1224 / JCM 13029 / OCM 148 / SB): queC, 7-cyano-7-deazaguanine synthase (A6URL5; physiological direction left-to-right; by sequence model)
- Methanocorpusculum labreanum (strain ATCC 43576 / DSM 4855 / Z): queC, 7-cyano-7-deazaguanine synthase (A2STX4; physiological direction left-to-right; by sequence model)
- Methanoculleus marisnigri (strain ATCC 35101 / DSM 1498 / JR1): queC, 7-cyano-7-deazaguanine synthase (A3CXN3; physiological direction left-to-right; by sequence model)
- Methanopyrus kandleri (strain AV19 / DSM 6324 / JCM 9639 / NBRC 100938): queC, 7-cyano-7-deazaguanine synthase (Q8TWG9; physiological direction left-to-right; by sequence model)
- Methanoregula boonei (strain DSM 21154 / JCM 14090 / 6A8): queC, 7-cyano-7-deazaguanine synthase (A7I7A4; physiological direction left-to-right; by sequence model)
- Methanosarcina acetivorans (strain ATCC 35395 / DSM 2834 / JCM 12185 / C2A): queC, 7-cyano-7-deazaguanine synthase (Q8TIF3; physiological direction left-to-right; by sequence model)
- Methanosarcina barkeri (strain Fusaro / DSM 804): queC, 7-cyano-7-deazaguanine synthase (Q46G70; physiological direction left-to-right; by sequence model)
- Methanosarcina mazei (strain ATCC BAA-159 / DSM 3647 / Goe1 / Go1 / JCM 11833 / OCM 88) (Methanosarcina frisia): queC, 7-cyano-7-deazaguanine synthase (Q8PYU8; physiological direction left-to-right; by sequence model)
- Methanosphaera stadtmanae (strain ATCC 43021 / DSM 3091 / JCM 11832 / MCB-3): queC, 7-cyano-7-deazaguanine synthase (Q2NF51; physiological direction left-to-right; by sequence model)
- Methanosphaerula palustris (strain ATCC BAA-1556 / DSM 19958 / E1-9c): queC, 7-cyano-7-deazaguanine synthase (B8GJL3; physiological direction left-to-right; by sequence model)
- Methanospirillum hungatei JF-1 (strain ATCC 27890 / DSM 864 / NBRC 100397 / JF-1): queC, 7-cyano-7-deazaguanine synthase (Q2FS65; physiological direction left-to-right; by sequence model)
- Methanothermobacter thermautotrophicus (strain ATCC 29096 / DSM 1053 / JCM 10044 / NBRC 100330 / Delta H) (Methanobacterium thermoautotrophicum): queC, 7-cyano-7-deazaguanine synthase (O27180; physiological direction left-to-right; by sequence model)
- Methanothrix thermoacetophila (strain DSM 6194 / JCM 14653 / NBRC 101360 / PT) (Methanosaeta thermophila): queC, 7-cyano-7-deazaguanine synthase (A0B6A6; physiological direction left-to-right; by sequence model)
- Methylibium petroleiphilum (strain ATCC BAA-1232 / LMG 22953 / PM1): queC, 7-cyano-7-deazaguanine synthase (A2SCE3; physiological direction left-to-right; by sequence model)
- Methylobacillus flagellatus (strain ATCC 51484 / DSM 6875 / VKM B-1610 / KT): queC, 7-cyano-7-deazaguanine synthase (Q1GYT5; physiological direction left-to-right; by sequence model)
- Methylococcus capsulatus (strain ATCC 33009 / NCIMB 11132 / Bath): queC, 7-cyano-7-deazaguanine synthase (Q609K0; physiological direction left-to-right; by sequence model)
- Methylorubrum extorquens (strain CM4 / NCIMB 13688) (Methylobacterium extorquens): queC, 7-cyano-7-deazaguanine synthase (B7KR63; physiological direction left-to-right; by sequence model)
- Methylorubrum extorquens (strain PA1) (Methylobacterium extorquens): queC, 7-cyano-7-deazaguanine synthase (A9W222; physiological direction left-to-right; by sequence model)
- Microcystis aeruginosa (strain NIES-843 / IAM M-2473): queC, 7-cyano-7-deazaguanine synthase (B0JIA6; physiological direction left-to-right; by sequence model)
- Myxococcus xanthus (strain DK1622): queC, 7-cyano-7-deazaguanine synthase (Q1CYI2; physiological direction left-to-right; by sequence model)
- Nautilia profundicola (strain ATCC BAA-1463 / DSM 18972 / AmH): queC, 7-cyano-7-deazaguanine synthase (B9L986; physiological direction left-to-right; by sequence model)
- Neisseria gonorrhoeae (strain ATCC 700825 / FA 1090): queC, 7-cyano-7-deazaguanine synthase (Q5FA99; physiological direction left-to-right; by sequence model)
- Neisseria gonorrhoeae (strain NCCP11945): queC, 7-cyano-7-deazaguanine synthase (B4RQ61; physiological direction left-to-right; by sequence model)
- Neisseria meningitidis serogroup A / serotype 4A (strain DSM 15465 / Z2491): queC, 7-cyano-7-deazaguanine synthase (Q9JVT8; physiological direction left-to-right; by sequence model)
- Neisseria meningitidis serogroup B (strain ATCC BAA-335 / MC58): queC, 7-cyano-7-deazaguanine synthase (Q9K0Q9; physiological direction left-to-right; by sequence model)
- Neisseria meningitidis serogroup C (strain 053442): queC, 7-cyano-7-deazaguanine synthase (A9M1Y9; physiological direction left-to-right; by sequence model)
- Neisseria meningitidis serogroup C / serotype 2a (strain ATCC 700532 / DSM 15464 / FAM18): queC, 7-cyano-7-deazaguanine synthase (A1KSD4; physiological direction left-to-right; by sequence model)
- Nitratidesulfovibrio vulgaris (strain ATCC 29579 / DSM 644 / CCUG 34227 / NCIMB 8303 / VKM B-1760 / Hildenborough) (Desulfovibrio vulgaris): queC, 7-cyano-7-deazaguanine synthase (Q728E4; physiological direction left-to-right; by sequence model)
- Nitratidesulfovibrio vulgaris (strain DP4) (Desulfovibrio vulgaris): queC, 7-cyano-7-deazaguanine synthase (A1VB03; physiological direction left-to-right; by sequence model)
- Nitratiruptor sp. (strain SB155-2): queC, 7-cyano-7-deazaguanine synthase (A6Q342; physiological direction left-to-right; by sequence model)
- Nitrobacter hamburgensis (strain DSM 10229 / NCIMB 13809 / X14): queC, 7-cyano-7-deazaguanine synthase (Q1QM87; physiological direction left-to-right; by sequence model)
- Nitrobacter winogradskyi (strain ATCC 25391 / DSM 10237 / CIP 104748 / NCIMB 11846 / Nb-255): queC, 7-cyano-7-deazaguanine synthase (Q3SSM7; physiological direction left-to-right; by sequence model)
- Nitrosococcus oceani (strain ATCC 19707 / BCRC 17464 / JCM 30415 / NCIMB 11848 / C-107): queC, 7-cyano-7-deazaguanine synthase (Q3JER4; physiological direction left-to-right; by sequence model)
- Nitrosomonas europaea (strain ATCC 19718 / CIP 103999 / KCTC 2705 / NBRC 14298): queC, 7-cyano-7-deazaguanine synthase (Q82XN5; physiological direction left-to-right; by sequence model)
- Nitrosomonas eutropha (strain DSM 101675 / C91 / Nm57): queC, 7-cyano-7-deazaguanine synthase (Q0AJ94; physiological direction left-to-right; by sequence model)
- Nitrosospira multiformis (strain ATCC 25196 / NCIMB 11849 / C 71): queC, 7-cyano-7-deazaguanine synthase (Q2Y5H4; physiological direction left-to-right; by sequence model)
- Nostoc punctiforme (strain ATCC 29133 / PCC 73102): queC, 7-cyano-7-deazaguanine synthase (B2IUR7; physiological direction left-to-right; by sequence model)
- Nostoc sp. (strain PCC 7120 / SAG 25.82 / UTEX 2576): queC, 7-cyano-7-deazaguanine synthase (Q8YM45; physiological direction left-to-right; by sequence model)
- Novosphingobium aromaticivorans (strain ATCC 700278 / DSM 12444 / CCUG 56034 / CIP 105152 / NBRC 16084 / F199): queC, 7-cyano-7-deazaguanine synthase (Q2G3K1; physiological direction left-to-right; by sequence model)
- Oceanobacillus iheyensis (strain DSM 14371 / CIP 107618 / JCM 11309 / KCTC 3954 / HTE831): queC, 7-cyano-7-deazaguanine synthase (Q8ETE9; physiological direction left-to-right; by sequence model)
- Parabacteroides distasonis (strain ATCC 8503 / DSM 20701 / CIP 104284 / JCM 5825 / NCTC 11152): queC, 7-cyano-7-deazaguanine synthase (A6LIS9; physiological direction left-to-right; by sequence model)
- Paraburkholderia phymatum (strain DSM 17167 / CIP 108236 / LMG 21445 / STM815) (Burkholderia phymatum): queC, 7-cyano-7-deazaguanine synthase (B2JJV1; physiological direction left-to-right; by sequence model)
- Paraburkholderia phytofirmans (strain DSM 17436 / LMG 22146 / PsJN) (Burkholderia phytofirmans): queC, 7-cyano-7-deazaguanine synthase (B2T1L3; physiological direction left-to-right; by sequence model)
- Paraburkholderia xenovorans (strain LB400): queC, 7-cyano-7-deazaguanine synthase (Q146Z6; physiological direction left-to-right; by sequence model)
- Paracidovorax citrulli (strain AAC00-1) (Acidovorax citrulli): queC, 7-cyano-7-deazaguanine synthase (A1TIG3; physiological direction left-to-right; by sequence model)
- Paracoccus denitrificans (strain Pd 1222): queC, 7-cyano-7-deazaguanine synthase (A1B9Q5; physiological direction left-to-right; by sequence model)
- Paramagnetospirillum magneticum (strain ATCC 700264 / AMB-1) (Magnetospirillum magneticum): queC, 7-cyano-7-deazaguanine synthase (Q2W000; physiological direction left-to-right; by sequence model)
- Parasynechococcus marenigrum (strain WH8102): queC, 7-cyano-7-deazaguanine synthase (Q7U3K1; physiological direction left-to-right; by sequence model)
- Parvibaculum lavamentivorans (strain DS-1 / DSM 13023 / NCIMB 13966): queC, 7-cyano-7-deazaguanine synthase (A7HXX1; physiological direction left-to-right; by sequence model)
- Pasteurella multocida (strain Pm70): queC, 7-cyano-7-deazaguanine synthase (Q9CP69; physiological direction left-to-right; by sequence model)
- Pectobacterium atrosepticum (strain SCRI 1043 / ATCC BAA-672) (Erwinia carotovora subsp. atroseptica): queC, 7-cyano-7-deazaguanine synthase (Q6D820; physiological direction left-to-right; by sequence model)
- Pectobacterium carotovorum subsp. carotovorum (strain PC1): queC, 7-cyano-7-deazaguanine synthase (C6DB62; physiological direction left-to-right; by sequence model)
- Pelobacter propionicus (strain DSM 2379 / NBRC 103807 / OttBd1): queC, 7-cyano-7-deazaguanine synthase (A1ANI8; physiological direction left-to-right; by sequence model)
- Pelotomaculum thermopropionicum (strain DSM 13744 / JCM 10971 / SI): queC, 7-cyano-7-deazaguanine synthase (A5D2E1; physiological direction left-to-right; by sequence model)
- Persephonella marina (strain DSM 14350 / EX-H1): queC, 7-cyano-7-deazaguanine synthase (C0QST3; physiological direction left-to-right; by sequence model)
- Phocaeicola vulgatus (strain ATCC 8482 / DSM 1447 / JCM 5826 / CCUG 4940 / NBRC 14291 / NCTC 11154) (Bacteroides vulgatus): queC, 7-cyano-7-deazaguanine synthase (A6L2J2; physiological direction left-to-right; by sequence model)
- Photobacterium profundum (strain SS9): queC, 7-cyano-7-deazaguanine synthase (Q6LTJ7; physiological direction left-to-right; by sequence model)
- Photorhabdus laumondii subsp. laumondii (strain DSM 15139 / CIP 105565 / TT01) (Photorhabdus luminescens subsp. laumondii): queC, 7-cyano-7-deazaguanine synthase (Q7N0M0; physiological direction left-to-right; by sequence model)
- Picrophilus torridus (strain ATCC 700027 / DSM 9790 / JCM 10055 / NBRC 100828 / KAW 2/3): queC, 7-cyano-7-deazaguanine synthase (Q6KZF9; physiological direction left-to-right; by sequence model)
- Polaromonas naphthalenivorans (strain CJ2): queC, 7-cyano-7-deazaguanine synthase (A1VJX7; physiological direction left-to-right; by sequence model)
- Polaromonas sp. (strain JS666 / ATCC BAA-500): queC, 7-cyano-7-deazaguanine synthase (Q12FK2; physiological direction left-to-right; by sequence model)
- Polynucleobacter asymbioticus (strain DSM 18221 / CIP 109841 / QLW-P1DMWA-1) (Polynucleobacter necessarius subsp. asymbioticus): queC, 7-cyano-7-deazaguanine synthase (A4SVH9; physiological direction left-to-right; by sequence model)
- Porphyromonas gingivalis (strain ATCC 33277 / DSM 20709 / CIP 103683 / JCM 12257 / NCTC 11834 / 2561): queC, 7-cyano-7-deazaguanine synthase (B2RJS2; physiological direction left-to-right; by sequence model)
- Porphyromonas gingivalis (strain ATCC BAA-308 / W83): queC, 7-cyano-7-deazaguanine synthase (Q7MV08; physiological direction left-to-right; by sequence model)
- Prochlorococcus marinus (strain AS9601): queC, 7-cyano-7-deazaguanine synthase (A2BTS3; physiological direction left-to-right; by sequence model)
- Prochlorococcus marinus (strain MIT 9215): queC, 7-cyano-7-deazaguanine synthase (A8G7J6; physiological direction left-to-right; by sequence model)
- Prochlorococcus marinus (strain MIT 9301): queC, 7-cyano-7-deazaguanine synthase (A3PFI0; physiological direction left-to-right; by sequence model)
- Prochlorococcus marinus (strain MIT 9303): queC, 7-cyano-7-deazaguanine synthase (A2CDY7; physiological direction left-to-right; by sequence model)
- Prochlorococcus marinus (strain MIT 9312): queC, 7-cyano-7-deazaguanine synthase (Q317V0; physiological direction left-to-right; by sequence model)
- Prochlorococcus marinus (strain MIT 9313): queC, 7-cyano-7-deazaguanine synthase (Q7V3W6; physiological direction left-to-right; by sequence model)
- Prochlorococcus marinus (strain MIT 9515): queC, 7-cyano-7-deazaguanine synthase (A2BZ78; physiological direction left-to-right; by sequence model)
- Prochlorococcus marinus (strain NATL1A): queC, 7-cyano-7-deazaguanine synthase (A2C5G1; physiological direction left-to-right; by sequence model)
- Prochlorococcus marinus (strain NATL2A): queC, 7-cyano-7-deazaguanine synthase (Q46I95; physiological direction left-to-right; by sequence model)
- Prochlorococcus marinus (strain SARG / CCMP1375 / SS120): queC, 7-cyano-7-deazaguanine synthase (Q7V9H8; physiological direction left-to-right; by sequence model)
- Prochlorococcus marinus subsp. pastoris (strain CCMP1986 / NIES-2087 / MED4): queC, 7-cyano-7-deazaguanine synthase (Q7UZH5; physiological direction left-to-right; by sequence model)
- Prosthecochloris aestuarii (strain DSM 271 / SK 413): queC, 7-cyano-7-deazaguanine synthase (B4S6H3; physiological direction left-to-right; by sequence model)
- Proteus mirabilis (strain HI4320): queC, 7-cyano-7-deazaguanine synthase (B4EU60; physiological direction left-to-right; by sequence model)
- Pseudoalteromonas atlantica (strain T6c / ATCC BAA-1087): queC, 7-cyano-7-deazaguanine synthase (Q15RL9; physiological direction left-to-right; by sequence model)
- Pseudoalteromonas translucida (strain TAC 125): queC, 7-cyano-7-deazaguanine synthase (Q3IKE8; physiological direction left-to-right; by sequence model)
- Pseudomonas aeruginosa (strain ATCC 15692 / DSM 22644 / CIP 104116 / JCM 14847 / LMG 12228 / 1C / PRS 101 / PAO1): queC, 7-cyano-7-deazaguanine synthase (Q9I4Z2; physiological direction left-to-right; by sequence model)
- Pseudomonas aeruginosa (strain LESB58): queC, 7-cyano-7-deazaguanine synthase (B7UXV6; physiological direction left-to-right; by sequence model)
- Pseudomonas aeruginosa (strain UCBPP-PA14): queC, 7-cyano-7-deazaguanine synthase (Q02ID8; physiological direction left-to-right; by sequence model)
- Pseudomonas entomophila (strain DSM 28517 / CCUG 61470 / CECT 7985 / L48): queC, 7-cyano-7-deazaguanine synthase (Q1I6F8; physiological direction left-to-right; by sequence model)
- Pseudomonas fluorescens (strain ATCC BAA-477 / NRRL B-23932 / Pf-5): queC2, 7-cyano-7-deazaguanine synthase 2 (Q4K6M3; physiological direction left-to-right; by sequence model); queC1, 7-cyano-7-deazaguanine synthase 1 (Q4K7E8; physiological direction left-to-right; by sequence model)
- Pseudomonas fluorescens (strain Pf0-1): queC, 7-cyano-7-deazaguanine synthase (Q3K7W9; physiological direction left-to-right; by sequence model)
- Pseudomonas fluorescens (strain SBW25): queC, 7-cyano-7-deazaguanine synthase (C3JYR8; physiological direction left-to-right; by sequence model)
- Pseudomonas paraeruginosa (strain DSM 24068 / PA7) (Pseudomonas aeruginosa (strain PA7)): queC, 7-cyano-7-deazaguanine synthase (A6V9Z6; physiological direction left-to-right; by sequence model)
